ribonuclease VapC16
KEGG ortholog K28151
Symbol: vapC16
EC: 3.1.-.-
